Rhox13 (MGI:MGI:1920864)
Organism: Mus musculus
Type: Gene Ontology causal activity model

Annotated activities:
- Rhox13 acts causally upstream of or within cellular response to retinoic acid (occurs in testis) [direct assay: PMID 22190708]
Other statements:
- Rhox13 (located in nucleus (part of seminiferous tubule)) [direct assay: PMID 18675325]
- Rhox13 (located in nucleus (part of testis)) [direct assay: PMID 22190708]